MNXR175639: 3-phosphatidyl-1'-glycerol-3'-phosphate synthase

Reaction: CMP (MNXM1103302) + H(+) (MNXM1) + L-1-PHOSPHATIDYL-GLYCEROL-P (MNXM527695) = sn-glycerol 3-phosphate (MNXM66) + CDPDIACYLGLYCEROL (MNXM732257)
Mass and charge balanced.
Compounds:
- CMP (MNXM1103302; chebi:60377), C9H12N3O8P, charge -2, SMILES NC1=NC(=O)N([C@@H]2O[C@H](COP(=O)([O-])[O-])[C@@H](O)[C@H]2O)C=C1
- H(+) (MNXM1; mnx:PROTON), H, charge 1, SMILES [H+]
- L-1-PHOSPHATIDYL-GLYCEROL-P (MNXM527695; seedM:cpd27341), C8H11O13P2*2, charge -3, SMILES [*]C(=O)OC[C@H](COP(=O)([O-])OC[C@@H](O)COP(=O)([O-])[O-])OC([*])=O
- sn-glycerol 3-phosphate (MNXM66; chebi:57597), C3H7O6P, charge -2, SMILES O=P([O-])([O-])OC[C@H](O)CO
- CDPDIACYLGLYCEROL (MNXM732257; seedM:cpd22517), C14H17N3O15P2*2, charge -2, SMILES [*]C(=O)OC[C@H](COP(=O)([O-])OP(=O)([O-])OC[C@H]1O[C@@H](N2C=CC(N)=NC2=O)[C@H](O)[C@@H]1O)OC([*])=O
EC numbers: 2.7.8.5 (CDP-diacylglycerol--glycerol-3-phosphate 1-phosphatidyltransferase)

The same reaction in each source database:
- ModelSEED rxn20547 (3-phosphatidyl-1'-glycerol-3'-phosphate synthase; CDP-diacylglycerol-glycerol-3-phosphate 3-phosphatidyltransferase; CDP-diacylglycerol:sn-glycerol-3-phosphate 3-phosphatidyltransferase; CDPdiacylglycerol-sn-glycerol-3-phosphate 3-phosphatidyltransferase; CDPdiacylglycerol:glycerol-3-phosphate phosphatidyltransferase; CDPdiacylglycerol:sn-glycero-3-phosphate phosphatidyltransferase; PGP synthase; PHOSPHAGLYPSYN-RXN.c; cytidine 5'-diphospho-1,2-diacyl-sn-glycerol (CDPdiglyceride):sn-glycerol-3-phosphate phosphatidyltransferase; glycerol 3-phosphate phosphatidyltransferase; glycerol phosphate phosphatidyltransferase; glycerophosphate phosphatidyltransferase; phosphatidylglycerol phosphate synthase; phosphatidylglycerol phosphate synthetase; phosphatidylglycerolphosphate synthase; phosphatidylglycerophosphate synthase; phosphatidylglycerophosphate synthetase; sn-glycerol-3-phosphate phosphatidyltransferase): Glycerol-3-phosphate + CDPDIACYLGLYCEROL = CMP + H+ + L-1-PHOSPHATIDYL-GLYCEROL-P
- ModelSEED rxn20551 (3-phosphatidyl-1'-glycerol-3'-phosphate synthase; CDP-diacylglycerol-glycerol-3-phosphate 3-phosphatidyltransferase; CDP-diacylglycerol:sn-glycerol-3-phosphate 3-phosphatidyltransferase; CDPdiacylglycerol-sn-glycerol-3-phosphate 3-phosphatidyltransferase; CDPdiacylglycerol:glycerol-3-phosphate phosphatidyltransferase; CDPdiacylglycerol:sn-glycero-3-phosphate phosphatidyltransferase; PGP synthase; PHOSPHAGLYPSYN-RXN.d; cytidine 5'-diphospho-1,2-diacyl-sn-glycerol (CDPdiglyceride):sn-glycerol-3-phosphate phosphatidyltransferase; glycerol 3-phosphate phosphatidyltransferase; glycerol phosphate phosphatidyltransferase; glycerophosphate phosphatidyltransferase; phosphatidylglycerol phosphate synthase; phosphatidylglycerol phosphate synthetase; phosphatidylglycerolphosphate synthase; phosphatidylglycerophosphate synthase; phosphatidylglycerophosphate synthetase; sn-glycerol-3-phosphate phosphatidyltransferase): Glycerol-3-phosphate + CDPDIACYLGLYCEROL = CMP + H+ + L-1-PHOSPHATIDYL-GLYCEROL-P
- ModelSEED rxn20555 (3-phosphatidyl-1'-glycerol-3'-phosphate synthase; CDP-diacylglycerol-glycerol-3-phosphate 3-phosphatidyltransferase; CDP-diacylglycerol:sn-glycerol-3-phosphate 3-phosphatidyltransferase; CDPdiacylglycerol-sn-glycerol-3-phosphate 3-phosphatidyltransferase; CDPdiacylglycerol:glycerol-3-phosphate phosphatidyltransferase; CDPdiacylglycerol:sn-glycero-3-phosphate phosphatidyltransferase; PGP synthase; PHOSPHAGLYPSYN-RXN.m; cytidine 5'-diphospho-1,2-diacyl-sn-glycerol (CDPdiglyceride):sn-glycerol-3-phosphate phosphatidyltransferase; glycerol 3-phosphate phosphatidyltransferase; glycerol phosphate phosphatidyltransferase; glycerophosphate phosphatidyltransferase; phosphatidylglycerol phosphate synthase; phosphatidylglycerol phosphate synthetase; phosphatidylglycerolphosphate synthase; phosphatidylglycerophosphate synthase; phosphatidylglycerophosphate synthetase; sn-glycerol-3-phosphate phosphatidyltransferase): Glycerol-3-phosphate + CDPDIACYLGLYCEROL = CMP + H+ + L-1-PHOSPHATIDYL-GLYCEROL-P
- ModelSEED rxn20559 (3-phosphatidyl-1'-glycerol-3'-phosphate synthase; CDP-diacylglycerol-glycerol-3-phosphate 3-phosphatidyltransferase; CDP-diacylglycerol:sn-glycerol-3-phosphate 3-phosphatidyltransferase; CDPdiacylglycerol-sn-glycerol-3-phosphate 3-phosphatidyltransferase; CDPdiacylglycerol:glycerol-3-phosphate phosphatidyltransferase; CDPdiacylglycerol:sn-glycero-3-phosphate phosphatidyltransferase; PGP synthase; PHOSPHAGLYPSYN-RXN.p; cytidine 5'-diphospho-1,2-diacyl-sn-glycerol (CDPdiglyceride):sn-glycerol-3-phosphate phosphatidyltransferase; glycerol 3-phosphate phosphatidyltransferase; glycerol phosphate phosphatidyltransferase; glycerophosphate phosphatidyltransferase; phosphatidylglycerol phosphate synthase; phosphatidylglycerol phosphate synthetase; phosphatidylglycerolphosphate synthase; phosphatidylglycerophosphate synthase; phosphatidylglycerophosphate synthetase; sn-glycerol-3-phosphate phosphatidyltransferase): Glycerol-3-phosphate + CDPDIACYLGLYCEROL = CMP + H+ + L-1-PHOSPHATIDYL-GLYCEROL-P
- ModelSEED rxn20563 (3-phosphatidyl-1'-glycerol-3'-phosphate synthase; CDP-diacylglycerol-glycerol-3-phosphate 3-phosphatidyltransferase; CDP-diacylglycerol:sn-glycerol-3-phosphate 3-phosphatidyltransferase; CDPdiacylglycerol-sn-glycerol-3-phosphate 3-phosphatidyltransferase; CDPdiacylglycerol:glycerol-3-phosphate phosphatidyltransferase; CDPdiacylglycerol:sn-glycero-3-phosphate phosphatidyltransferase; PGP synthase; PHOSPHAGLYPSYN-RXN.v; cytidine 5'-diphospho-1,2-diacyl-sn-glycerol (CDPdiglyceride):sn-glycerol-3-phosphate phosphatidyltransferase; glycerol 3-phosphate phosphatidyltransferase; glycerol phosphate phosphatidyltransferase; glycerophosphate phosphatidyltransferase; phosphatidylglycerol phosphate synthase; phosphatidylglycerol phosphate synthetase; phosphatidylglycerolphosphate synthase; phosphatidylglycerophosphate synthase; phosphatidylglycerophosphate synthetase; sn-glycerol-3-phosphate phosphatidyltransferase): Glycerol-3-phosphate + CDPDIACYLGLYCEROL = CMP + H+ + L-1-PHOSPHATIDYL-GLYCEROL-P
- ModelSEED rxn38259 (PHOSPHAGLYPSYN-RXN.e; 3-phosphatidyl-1'-glycerol-3'-phosphate synthase; CDP-diacylglycerol-glycerol-3-phosphate 3-phosphatidyltransferase; CDP-diacylglycerol:sn-glycerol-3-phosphate 3-phosphatidyltransferase; CDPdiacylglycerol-sn-glycerol-3-phosphate 3-phosphatidyltransferase; CDPdiacylglycerol:glycerol-3-phosphate phosphatidyltransferase; CDPdiacylglycerol:sn-glycero-3-phosphate phosphatidyltransferase; PGP synthase; cytidine 5'-diphospho-1,2-diacyl-sn-glycerol (CDPdiglyceride):sn-glycerol-3-phosphate phosphatidyltransferase; glycerol 3-phosphate phosphatidyltransferase; glycerol phosphate phosphatidyltransferase; glycerophosphate phosphatidyltransferase; phosphatidylglycerol phosphate synthase; phosphatidylglycerol phosphate synthetase; phosphatidylglycerolphosphate synthase; phosphatidylglycerophosphate synthase; phosphatidylglycerophosphate synthetase; sn-glycerol-3-phosphate phosphatidyltransferase): Glycerol-3-phosphate + CDPDIACYLGLYCEROL = CMP + H+ + L-1-PHOSPHATIDYL-GLYCEROL-P
